Recon3D: Transport, extracellular (part 3 of 22)
Organism: Homo sapiens
2851 reactions and 317 genes.

274. Resistance-Nodulation-Cell Division (Rnd) Tcdb:2.A.60.1.14
   Bicarbonate [cytosol] + Reduced Glutathione [cytosol] + Ursodeoxycholate [extracellular space] => Bicarbonate [extracellular space] + Reduced Glutathione [extracellular space] + Ursodeoxycholate [cytosol]
   Genes: SLCO1A2
   Evidence: PMID 11076394, 11076396, 14579113

275. Transport of Bile Acid, Ursodeoxycholate, Active Transport
   H2O [cytosol] + ATP [cytosol] + Ursodeoxycholate [cytosol] => H+ [cytosol] + ADP [cytosol] + Orthophosphate [cytosol] + Ursodeoxycholate [extracellular space]
   Genes: ABCC3 or ABCB11 or ABCC3 or ABCC3 or ABCC2 or ABCC4
   Evidence: PMID 19498215

276. Resistance-Nodulation-Cell Division (Rnd) Tcdb:2.A.60.1.14
   Bicarbonate [cytosol] + Glutathionyl-Leuc4 [cytosol] + Ursodeoxycholate [extracellular space] => Bicarbonate [extracellular space] + Glutathionyl-Leuc4 [extracellular space] + Ursodeoxycholate [cytosol]
   Genes: SLCO1A2
   Evidence: PMID 11076394, 11076396, 14579113

277. Ursodeoxycholic acid transport via bicarbonate countertransport
   Bicarbonate [cytosol] + Ursodeoxycholate [extracellular space] <=> Bicarbonate [extracellular space] + Ursodeoxycholate [cytosol]
   Genes: (SLCO1B3) or (SLCO1B1) or (SLC51B) or (SLC51A)
   Evidence: PMID 25210150, 26579438
   Note: Members of the organic anion transporting polypeptide (OATP) family (OATP1B1 and OATP1B3 in humans) in one of the main transporters on the sinusoidal membrane of the hepatocytes.  The heteromeric organic solute transporter alpha-beta (OST?-OST?; SLC51A, SLC51B) is the major transporter on the basolateral membrane of the ileocytes and colonocytes. AH

278. Transport of Phosphoenolpyruvate
   Bicarbonate [extracellular space] + Phosphoenolpyruvate [cytosol] <=> Bicarbonate [cytosol] + Phosphoenolpyruvate [extracellular space]

279. Resistance-Nodulation-Cell Division (Rnd) Tcdb:2.A.60.1.14
   Bicarbonate [cytosol] + Reduced Glutathione [cytosol] + Tauroursodeoxycholate [extracellular space] => Bicarbonate [extracellular space] + Reduced Glutathione [extracellular space] + Tauroursodeoxycholate [cytosol]
   Genes: SLCO1A2
   Evidence: PMID 11076394, 11076396, 14579113

280. Folate Transport by OATP
   Bicarbonate [cytosol] + Folate [extracellular space] <=> Bicarbonate [extracellular space] + Folate [cytosol]
   Genes: SLCO1B1 or SLCO1A2

281. Folate Transport via Anion Antiport
   H2O [cytosol] + Folate [extracellular space] <=> H2O [extracellular space] + Folate [cytosol]
   Genes: SLC19A1 or SLC19A1
   Evidence: PMID 11375437, 14770311

282. Folate Transport via Anion Antiport
   Folate [extracellular space] + Hydroxide Ion [cytosol] <=> Folate [cytosol] + Hydroxide Ion [extracellular space]

283. Folate Transport by ABCa11
   H2O [cytosol] + ATP [cytosol] + Folate [cytosol] => H+ [cytosol] + ADP [cytosol] + Orthophosphate [cytosol] + Folate [extracellular space]
   Genes: ABCC11 or ABCC1 or ABCC2 or ABCB4 or ABCC4 or ABCC5 or ABCG2

284. Transport of Folate
   H+ [extracellular space] + Folate [extracellular space] => H+ [cytosol] + Folate [cytosol]
   Genes: SLC46A1
   Evidence: PMID 19762432
   Note: carrier protein mediated. H+ symport. Mutations in this gene is associated with hereditary folate mal-absorption syndrome (IEM) (PMID: 19762432) .

285. Folate Transport by Oat1
   2-Oxoglutarate [cytosol] + Sodium [extracellular space] + Folate [extracellular space] <=> Sodium [cytosol] + 2-Oxoglutarate [extracellular space] + Folate [cytosol]
   Genes: SLC22A6

286. Akg Transport via Sodium Symport
   3 Sodium [extracellular space] + 2-Oxoglutarate [extracellular space] <=> 2-Oxoglutarate [cytosol] + 3 Sodium [cytosol]
   Genes: SLC13A3 or SLC13A3
   Evidence: PMID 10099705, 10794676

287. Major Facilitator (Mfs) Tcdb:2.A.1.13.1
   2-Oxoglutarate [cytosol] + Pyruvate [extracellular space] <=> Pyruvate [cytosol] + 2-Oxoglutarate [extracellular space]
   Genes: SLC16A1
   Evidence: PMID 12739169

288. Tcdb:2.A.29.2.4 Tcdb:2.A.29.16.1
   Sodium [extracellular space] + 2-Oxoglutarate [extracellular space] => 2-Oxoglutarate [cytosol] + Sodium [cytosol]
   Genes: SLC25A19 or SLC25A21
   Evidence: PMID 11287335, 11327718

289. Major Facilitator (Mfs) Tcdb:2.A.1.13.1
   Acetate [cytosol] + 2-Oxoglutarate [extracellular space] <=> 2-Oxoglutarate [cytosol] + Acetate [extracellular space]
   Genes: SLC16A1
   Evidence: PMID 12739169

290. Acetate Reversible Transport via Proton Symport
   H+ [extracellular space] + Acetate [extracellular space] <=> H+ [cytosol] + Acetate [cytosol]
   Evidence: PMID 9651205

291. Major Facilitator (Mfs) Tcdb:2.A.1.13.1
   Acetoacetate [cytosol] + Acetate [extracellular space] <=> Acetate [cytosol] + Acetoacetate [extracellular space]
   Genes: SLC16A1
   Evidence: PMID 12739169

292. Major Facilitator (Mfs) Tcdb:2.A.1.13.1
   2-Hydroxybutyrate [cytosol] + Acetate [extracellular space] <=> 2-Hydroxybutyrate [extracellular space] + Acetate [cytosol]
   Genes: SLC16A1
   Evidence: PMID 12739169

293. 2-Hydroxybutyrate Symport with Proton
   H+ [extracellular space] + 2-Hydroxybutyrate [extracellular space] <=> H+ [cytosol] + 2-Hydroxybutyrate [cytosol]
   Genes: SLC16A3 or SLC16A7 or SLC16A1
   Evidence: PMID 10510291, 11101640, 12739169, 7835905, 8476015, 9425115, 9508842, 9649795, 9786900, 9824713

294. Major Facilitator (Mfs) Tcdb:2.A.1.13.1
   2-Hydroxybutyrate [extracellular space] + Acetoacetate [cytosol] <=> 2-Hydroxybutyrate [cytosol] + Acetoacetate [extracellular space]
   Genes: SLC16A1
   Evidence: PMID 12739169

295. Major Facilitator (Mfs) Tcdb:2.A.1.13.1
   2-Hydroxybutyrate [cytosol] + Pyruvate [extracellular space] <=> Pyruvate [cytosol] + 2-Hydroxybutyrate [extracellular space]
   Genes: SLC16A1
   Evidence: PMID 12739169

296. Major Facilitator (Mfs) Tcdb:2.A.1.13.1
   2-Hydroxybutyrate [cytosol] + Formate [extracellular space] <=> 2-Hydroxybutyrate [extracellular space] + Formate [cytosol]
   Genes: SLC16A1
   Evidence: PMID 12739169

297. Major Facilitator (Mfs) Tcdb:2.A.1.13.1
   2-Hydroxybutyrate [cytosol] + Propionate [extracellular space] <=> 2-Hydroxybutyrate [extracellular space] + Propionate [cytosol]
   Genes: SLC16A1
   Evidence: PMID 12739169

298. Major Facilitator (Mfs) Tcdb:2.A.1.13.1
   2-Hydroxybutyrate [cytosol] + (S)-Lactate [extracellular space] <=> 2-Hydroxybutyrate [extracellular space] + (S)-Lactate [cytosol]
   Genes: SLC16A1
   Evidence: PMID 12739169

299. Major Facilitator (Mfs) Tcdb:2.A.1.13.1
   2-Hydroxybutyrate [cytosol] + Butyrate [extracellular space] <=> 2-Hydroxybutyrate [extracellular space] + Butyrate [cytosol]
   Genes: SLC16A1
   Evidence: PMID 12739169

300. Major Facilitator (Mfs) Tcdb:2.A.1.13.1
   2-Hydroxybutyrate [cytosol] + All-Trans-Retinoate [extracellular space] <=> 2-Hydroxybutyrate [extracellular space] + All-Trans-Retinoate [cytosol]
   Genes: SLC16A1
   Evidence: PMID 12739169

301. Major Facilitator (Mfs) Tcdb:2.A.1.13.1
   2-Hydroxybutyrate [cytosol] + 2-Oxoglutarate [extracellular space] <=> 2-Oxoglutarate [cytosol] + 2-Hydroxybutyrate [extracellular space]
   Genes: SLC16A1
   Evidence: PMID 12739169

302. Major Facilitator (Mfs) Tcdb:2.A.1.13.1
   2-Hydroxybutyrate [cytosol] + (R)-3-Hydroxybutyrate [extracellular space] <=> 2-Hydroxybutyrate [extracellular space] + (R)-3-Hydroxybutyrate [cytosol]
   Genes: SLC16A1
   Evidence: PMID 12739169

303. (R)-3-Hydroxybutanoate Transport via H+ Symport
   H+ [extracellular space] + (R)-3-Hydroxybutyrate [extracellular space] <=> H+ [cytosol] + (R)-3-Hydroxybutyrate [cytosol]
   Evidence: PMID 1408469, 16380372

304. Major Facilitator (Mfs) Tcdb:2.A.1.13.1
   (R)-3-Hydroxybutyrate [cytosol] + Pyruvate [extracellular space] <=> Pyruvate [cytosol] + (R)-3-Hydroxybutyrate [extracellular space]
   Genes: SLC16A1
   Evidence: PMID 12739169

305. Major Facilitator (Mfs) Tcdb:2.A.1.13.1
   2-Oxoglutarate [extracellular space] + (R)-3-Hydroxybutyrate [cytosol] <=> 2-Oxoglutarate [cytosol] + (R)-3-Hydroxybutyrate [extracellular space]
   Genes: SLC16A1
   Evidence: PMID 12739169

306. Major Facilitator (Mfs) Tcdb:2.A.1.13.1
   2-Oxoglutarate [extracellular space] + Formate [cytosol] <=> 2-Oxoglutarate [cytosol] + Formate [extracellular space]
   Genes: SLC16A1
   Evidence: PMID 12739169

307. Major Facilitator (Mfs) Tcdb:2.A.1.13.1
   Propionate [cytosol] + 2-Oxoglutarate [extracellular space] <=> 2-Oxoglutarate [cytosol] + Propionate [extracellular space]
   Genes: SLC16A1
   Evidence: PMID 12739169

308. Major Facilitator (Mfs) Tcdb:2.A.1.13.1
   Acetoacetate [cytosol] + 2-Oxoglutarate [extracellular space] <=> 2-Oxoglutarate [cytosol] + Acetoacetate [extracellular space]
   Genes: SLC16A1
   Evidence: PMID 12739169

309. Major Facilitator (Mfs) Tcdb:2.A.1.13.1
   Acetoacetate [cytosol] + Pyruvate [extracellular space] <=> Pyruvate [cytosol] + Acetoacetate [extracellular space]
   Genes: SLC16A1
   Evidence: PMID 12739169

310. Major Facilitator (Mfs) Tcdb:2.A.1.13.1
   Acetoacetate [cytosol] + Formate [extracellular space] <=> Formate [cytosol] + Acetoacetate [extracellular space]
   Genes: SLC16A1
   Evidence: PMID 12739169

311. Major Facilitator (Mfs) Tcdb:2.A.1.13.1
   Acetoacetate [cytosol] + Propionate [extracellular space] <=> Propionate [cytosol] + Acetoacetate [extracellular space]
   Genes: SLC16A1
   Evidence: PMID 12739169

312. Major Facilitator (Mfs) Tcdb:2.A.1.13.1
   Acetoacetate [cytosol] + (S)-Lactate [extracellular space] <=> (S)-Lactate [cytosol] + Acetoacetate [extracellular space]
   Genes: SLC16A1
   Evidence: PMID 12739169

313. Major Facilitator (Mfs) Tcdb:2.A.1.13.1
   Acetoacetate [cytosol] + All-Trans-Retinoate [extracellular space] <=> All-Trans-Retinoate [cytosol] + Acetoacetate [extracellular space]
   Genes: SLC16A1
   Evidence: PMID 12739169

314. Major Facilitator (Mfs) Tcdb:2.A.1.13.1
   Butyrate [cytosol] + Acetoacetate [extracellular space] <=> Acetoacetate [cytosol] + Butyrate [extracellular space]
   Genes: SLC16A1
   Evidence: PMID 12739169

315. Major Facilitator (Mfs) Tcdb:2.A.1.13.1
   (R)-3-Hydroxybutyrate [cytosol] + Acetoacetate [extracellular space] <=> Acetoacetate [cytosol] + (R)-3-Hydroxybutyrate [extracellular space]
   Genes: SLC16A1
   Evidence: PMID 12739169

316. Acetoacetate Transport via Proton Symport
   H+ [extracellular space] + Acetoacetate [extracellular space] <=> H+ [cytosol] + Acetoacetate [cytosol]
   Genes: SLC16A1 or SLC16A7
   Evidence: PMID 10510291, 11101640, 12739169, 7835905, 8476015, 9425115, 9508842, 9649795, 9786900, 9824713
   Note: originally named AACTP NCD

317. Major Facilitator (Mfs) Tcdb:2.A.1.13.1
   Acetate [extracellular space] + (R)-3-Hydroxybutyrate [cytosol] <=> Acetate [cytosol] + (R)-3-Hydroxybutyrate [extracellular space]
   Genes: SLC16A1
   Evidence: PMID 12739169

318. Major Facilitator (Mfs) Tcdb:2.A.1.13.1
   Acetate [cytosol] + Pyruvate [extracellular space] <=> Pyruvate [cytosol] + Acetate [extracellular space]
   Genes: SLC16A1
   Evidence: PMID 12739169

319. Active Transport
   Sodium [extracellular space] + Acetate [extracellular space] => Sodium [cytosol] + Acetate [cytosol]
   Evidence: PMID 12107270, 12739169, 12829793, 17245649, 18375207, 8476015, 8557697, 9786900

320. Major Facilitator (Mfs) Tcdb:2.A.1.13.1
   Acetate [extracellular space] + Formate [cytosol] <=> Acetate [cytosol] + Formate [extracellular space]
   Genes: SLC16A1
   Evidence: PMID 12739169

321. Major Facilitator (Mfs) Tcdb:2.A.1.13.1
   Acetate [extracellular space] + Propionate [cytosol] <=> Acetate [cytosol] + Propionate [extracellular space]
   Genes: SLC16A1
   Evidence: PMID 12739169

322. Major Facilitator (Mfs) Tcdb:2.A.1.13.1
   Acetate [extracellular space] + (S)-Lactate [cytosol] <=> Acetate [cytosol] + (S)-Lactate [extracellular space]
   Genes: SLC16A1
   Evidence: PMID 12739169

323. Major Facilitator (Mfs) Tcdb:2.A.1.13.1
   Acetate [extracellular space] + Butyrate [cytosol] <=> Acetate [cytosol] + Butyrate [extracellular space]
   Genes: SLC16A1
   Evidence: PMID 12739169

324. Major Facilitator (Mfs) Tcdb:2.A.1.13.1
   Acetate [extracellular space] + All-Trans-Retinoate [cytosol] <=> Acetate [cytosol] + All-Trans-Retinoate [extracellular space]
   Genes: SLC16A1
   Evidence: PMID 12739169

325. Retinoic Acid Transport
   All-Trans-Retinoate [cytosol] <=> All-Trans-Retinoate [extracellular space]
   Evidence: PMID 8630327

326. Major Facilitator (Mfs) Tcdb:2.A.1.13.1
   All-Trans-Retinoate [cytosol] + Pyruvate [extracellular space] <=> Pyruvate [cytosol] + All-Trans-Retinoate [extracellular space]
   Genes: SLC16A1
   Evidence: PMID 12739169

327. Major Facilitator (Mfs) Tcdb:2.A.1.13.1
   Formate [cytosol] + Pyruvate [extracellular space] <=> Pyruvate [cytosol] + Formate [extracellular space]
   Genes: SLC16A1
   Evidence: PMID 12739169

328. Major Facilitator (Mfs) Tcdb:2.A.1.13.1
   Propionate [cytosol] + Formate [extracellular space] <=> Formate [cytosol] + Propionate [extracellular space]
   Genes: SLC16A1
   Evidence: PMID 12739169

329. Major Facilitator (Mfs) Tcdb:2.A.1.13.1
   Formate [extracellular space] + (S)-Lactate [cytosol] <=> Formate [cytosol] + (S)-Lactate [extracellular space]
   Genes: SLC16A1
   Evidence: PMID 12739169

330. Major Facilitator (Mfs) Tcdb:2.A.1.13.1
   Butyrate [cytosol] + Formate [extracellular space] <=> Formate [cytosol] + Butyrate [extracellular space]
   Genes: SLC16A1
   Evidence: PMID 12739169

331. Major Facilitator (Mfs) Tcdb:2.A.1.13.1
   Butyrate [cytosol] + Pyruvate [extracellular space] <=> Pyruvate [cytosol] + Butyrate [extracellular space]
   Genes: SLC16A1
   Evidence: PMID 12739169

332. Major Facilitator (Mfs) Tcdb:2.A.1.13.1
   2-Oxoglutarate [extracellular space] + Butyrate [cytosol] <=> 2-Oxoglutarate [cytosol] + Butyrate [extracellular space]
   Genes: SLC16A1
   Evidence: PMID 12739169

333. Major Facilitator (Mfs) Tcdb:2.A.1.13.1
   2-Oxoglutarate [extracellular space] + (S)-Lactate [cytosol] <=> 2-Oxoglutarate [cytosol] + (S)-Lactate [extracellular space]
   Genes: SLC16A1
   Evidence: PMID 12739169

334. Major Facilitator (Mfs) Tcdb:2.A.1.13.1
   2-Oxoglutarate [extracellular space] + All-Trans-Retinoate [cytosol] <=> 2-Oxoglutarate [cytosol] + All-Trans-Retinoate [extracellular space]
   Genes: SLC16A1
   Evidence: PMID 12739169

335. Transport of Kynurenic Acid
   2-Oxoglutarate [cytosol] + Kynurenic Acid [extracellular space] <=> 2-Oxoglutarate [extracellular space] + Kynurenic Acid [cytosol]
   Genes: SLC22A6 or SLC22A8

336. Transport of 2-Oxoadipate by Alpha-Ketoglutarate Antiport
   2-Oxoadipate [cytosol] + 2-Oxoglutarate [extracellular space] <=> 2-Oxoglutarate [cytosol] + 2-Oxoadipate [extracellular space]
   Note: similar transport mechanism for mitochondrial transport of 2-oxoadipate, EntrezGene ID: 89874

337. Indoxyl Sulfate Transport into the Kidney via Oat1 (Slc22A6)
   2-Oxoglutarate [cytosol] + Indoxyl Sulfate [extracellular space] => 2-Oxoglutarate [extracellular space] + Indoxyl Sulfate [cytosol]
   Genes: SLC22A6
   Evidence: PMID 21476605, 21343587, 21303967
   Note: AH: Indoxyl sulfate produced in the liver is transported via OAT1 (Slc22a6) transporter into the kidney, where it causes ureamic toxicity. SS changed the directionality to reversible for making the reaction flux consistent.

338. Transport of Homovanillate by Oat3
   Homovanillate [cytosol] + 2-Oxoglutarate [extracellular space] <=> 2-Oxoglutarate [cytosol] + Homovanillate [extracellular space]
   Genes: SLC22A8
   Evidence: PMID 11967025, 12679720, 21865262

339. Transport of 3-Hydroxy-Glutarate, Extracellular, Antiport
   2-Oxoglutarate [extracellular space] + 3-Hydroxy-Glutarate [cytosol] <=> 2-Oxoglutarate [cytosol] + 3-Hydroxy-Glutarate [extracellular space]
   Genes: SLC22A8
   Note: Last but not least, to increase the efflux of Glutaric acid (GA) and 3-hydroxyglutaric acids (3-OH-GA) from the CNS compartment trans-stimulation of specific transporters, such as OAT3 (Ohtsuki et al. 2002

340. Transport of 2-Hydroxy-Glutarate, Extracellular, Antiport
   2-Oxoglutarate [extracellular space] + 2-Hydroxy-Glutarate [cytosol] <=> 2-Oxoglutarate [cytosol] + 2-Hydroxy-Glutarate [extracellular space]
   Genes: SLC22A8
   Note: Last but not least, to increase the efflux of Glutaric acid (GA) and 3-hydroxyglutaric acids (3-OH-GA) from the CNS compartment trans-stimulation of specific transporters, such as OAT3 (Ohtsuki et al. 2002

341. Transport of Glutarate, Extracellular, Antiport
   2-Oxoglutarate [extracellular space] + Glutarate [cytosol] <=> 2-Oxoglutarate [cytosol] + Glutarate [extracellular space]
   Genes: SLC22A8
   Note: Last but not least, to increase the efflux of Glutaric acid (GA) and 3-hydroxyglutaric acids (3-OH-GA) from the CNS compartment trans-stimulation of specific transporters, such as OAT3 (Ohtsuki et al. 2002

342. Transport by Oat1/Oat3 into Extracellular Space
   2-Oxoglutarate [cytosol] + 5-Hydroxytryptophol [extracellular space] <=> 2-Oxoglutarate [extracellular space] + 5-Hydroxytryptophol [cytosol]
   Genes: SLC22A6 or SLC22A8
   Evidence: PMID 14737013
   Note: Neurotransmitter metabolites, namely, 5-methoxyindole-3-acetic acid (5-MI-3-AA), homovanillic acid (HVA), vanilmandelic acid (VMA), 3,4-dihydroxyphenylacetic acid (DOPAC), 5-hydroxyindole-3-acetic acid (5-HI-3-AA), N-acetyl-5-hydroxytryptamine (NA-5-HTT), melatonin, 5-methoxytryptamine (5-MTT), 3,4-dihidroxymandelic acid (DHMA), 5-hydroxytryptophol, and 5-methoxytryptophol (5-MTP), but not methanephrine (MN), normethanephrine (NMN), and 3-methyltyramine (3-MT), at 2 mM, inhibited para-aminohippuric acid uptake mediated by hOAT1. On the other hand, melatonin, 5-MI-3-AA, NA-5-HTT, 5-MTT, 5-MTP, 

343. HMR_9588
   2-Oxoglutarate [cytosol] + Cimetidine [extracellular space] => 2-Oxoglutarate [extracellular space] + Cimetidine [cytosol]
   Genes: SLC22A7 or SLC22A8 or SLC22A6

344. HMR 9623
   2-Oxoglutarate [cytosol] + 3Beta-Hydroxyandrost-5-En-17-One 3-Sulfate [extracellular space] => 2-Oxoglutarate [extracellular space] + 3Beta-Hydroxyandrost-5-En-17-One 3-Sulfate [cytosol]
   Genes: SLC22A7 or SLC22A11

345. HMR 9624
   2-Oxoglutarate [cytosol] + Estrone 3-Sulfate [extracellular space] => 2-Oxoglutarate [extracellular space] + Estrone 3-Sulfate [cytosol]
   Genes: SLC22A7 or SLC22A11

346. Transport of Kynurenic Acid
   Kynurenic Acid [extracellular space] <=> Kynurenic Acid [cytosol]

347. Major Facilitator (Mfs) Tcdb:2.A.1.13.1
   Formate [extracellular space] + All-Trans-Retinoate [cytosol] <=> Formate [cytosol] + All-Trans-Retinoate [extracellular space]
   Genes: SLC16A1
   Evidence: PMID 12739169

348. Major Facilitator (Mfs) Tcdb:2.A.1.13.1
   (R)-3-Hydroxybutyrate [cytosol] + Formate [extracellular space] <=> (R)-3-Hydroxybutyrate [extracellular space] + Formate [cytosol]
   Genes: SLC16A1
   Evidence: PMID 12739169

349. Major Facilitator (Mfs) Tcdb:2.A.1.13.1
   (R)-3-Hydroxybutyrate [cytosol] + Propionate [extracellular space] <=> Propionate [cytosol] + (R)-3-Hydroxybutyrate [extracellular space]
   Genes: SLC16A1
   Evidence: PMID 12739169

350. Major Facilitator (Mfs) Tcdb:2.A.1.13.1
   (R)-3-Hydroxybutyrate [cytosol] + (S)-Lactate [extracellular space] <=> (R)-3-Hydroxybutyrate [extracellular space] + (S)-Lactate [cytosol]
   Genes: SLC16A1
   Evidence: PMID 12739169

351. Major Facilitator (Mfs) Tcdb:2.A.1.13.1
   (R)-3-Hydroxybutyrate [cytosol] + Butyrate [extracellular space] <=> (R)-3-Hydroxybutyrate [extracellular space] + Butyrate [cytosol]
   Genes: SLC16A1
   Evidence: PMID 12739169

352. Major Facilitator (Mfs) Tcdb:2.A.1.13.1
   (R)-3-Hydroxybutyrate [cytosol] + All-Trans-Retinoate [extracellular space] <=> (R)-3-Hydroxybutyrate [extracellular space] + All-Trans-Retinoate [cytosol]
   Genes: SLC16A1
   Evidence: PMID 12739169

353. Major Facilitator (Mfs) Tcdb:2.A.1.13.1
   All-Trans-Retinoate [cytosol] + Propionate [extracellular space] <=> Propionate [cytosol] + All-Trans-Retinoate [extracellular space]
   Genes: SLC16A1
   Evidence: PMID 12739169

354. Major Facilitator (Mfs) Tcdb:2.A.1.13.1
   Propionate [cytosol] + Pyruvate [extracellular space] <=> Pyruvate [cytosol] + Propionate [extracellular space]
   Genes: SLC16A1
   Evidence: PMID 12739169

355. Propionate Transport, Diffusion
   Propionate [extracellular space] => Propionate [cytosol]
   Evidence: PMID 8135845

356. Major Facilitator (Mfs) Tcdb:2.A.1.13.1
   (S)-Lactate [cytosol] + Propionate [extracellular space] <=> Propionate [cytosol] + (S)-Lactate [extracellular space]
   Genes: SLC16A1
   Evidence: PMID 12739169

357. Major Facilitator (Mfs) Tcdb:2.A.1.13.1
   (S)-Lactate [cytosol] + Pyruvate [extracellular space] <=> Pyruvate [cytosol] + (S)-Lactate [extracellular space]
   Genes: SLC16A1
   Evidence: PMID 12739169

358. Major Facilitator (Mfs) Tcdb:2.A.1.13.1
   Butyrate [cytosol] + (S)-Lactate [extracellular space] <=> (S)-Lactate [cytosol] + Butyrate [extracellular space]
   Genes: SLC16A1
   Evidence: PMID 12739169

359. Major Facilitator (Mfs) Tcdb:2.A.1.13.1
   Butyrate [cytosol] + Propionate [extracellular space] <=> Propionate [cytosol] + Butyrate [extracellular space]
   Genes: SLC16A1
   Evidence: PMID 12739169

360. Major Facilitator (Mfs) Tcdb:2.A.1.13.1
   All-Trans-Retinoate [cytosol] + Butyrate [extracellular space] <=> Butyrate [cytosol] + All-Trans-Retinoate [extracellular space]
   Genes: SLC16A1
   Evidence: PMID 12739169

361. Butyrate Transport by Smct1
   Sodium [extracellular space] + Butyrate [extracellular space] <=> Sodium [cytosol] + Butyrate [cytosol]
   Genes: SLC5A8

362. Butyrate Transport via Proton Symport, Reversible
   H+ [extracellular space] + Butyrate [extracellular space] <=> H+ [cytosol] + Butyrate [cytosol]
   Genes: SLC16A1
   Evidence: PMID 10510291, 11827462, 12739169, 7835905, 8476015, 9508842, 9649795, 9824713

363. HMR_0155
   Butyrate [extracellular space] <=> Butyrate [cytosol]
   Genes: SLC27A6 or FABP3 or SLC27A1 or CD36 or SLC27A3 or FABP2 or FABP1 or FABP7 or FABP5 or SLC27A4 or FABP6 or FABP4 or FABP12 or FABP9

364. Major Facilitator (Mfs) Tcdb:2.A.1.13.1
   All-Trans-Retinoate [cytosol] + (S)-Lactate [extracellular space] <=> All-Trans-Retinoate [extracellular space] + (S)-Lactate [cytosol]
   Genes: SLC16A1
   Evidence: PMID 12739169

365. Lactate Transport by Smct1
   Sodium [extracellular space] + (S)-Lactate [extracellular space] <=> Sodium [cytosol] + (S)-Lactate [cytosol]
   Genes: SLC5A8
   Evidence: PMID 8476015, 9425115

366. Transport of 15-Keto-Prostaglandin F2A, Lactate Antiport
   (S)-Lactate [extracellular space] + 15-Keto-Prostaglandin F2A [cytosol] <=> (S)-Lactate [cytosol] + 15-Keto-Prostaglandin F2A [extracellular space]
   Evidence: PMID 11997326

367. Transport of Prostaglandin J2, Lactate Antiport
   (S)-Lactate [extracellular space] + Prostaglandin J2 [cytosol] <=> (S)-Lactate [cytosol] + Prostaglandin J2 [extracellular space]
   Evidence: PMID 11997326

368. Transport of Prostaglandin J2, Diffusion
   Prostaglandin J2 [cytosol] <=> Prostaglandin J2 [extracellular space]
   Note: no evidence for such reaction,diffusion is assumed.

369. Transport of 6-Oxo-Prostaglandin F1Alpha, Lactate Antiport
   (S)-Lactate [extracellular space] + 6-Oxo-Prostaglandin F1Alpha [cytosol] <=> (S)-Lactate [cytosol] + 6-Oxo-Prostaglandin F1Alpha [extracellular space]
   Evidence: PMID 11997326

370. Transport of 15-Deoxy-Pgd2, Antiport with Lactate
   (S)-Lactate [extracellular space] + 15-Deoxy-Pgd2 [cytosol] <=> (S)-Lactate [cytosol] + 15-Deoxy-Pgd2 [extracellular space]
   Evidence: PMID 11997326

371. L-Lactate Reversible Transport via Proton Symport
   H+ [extracellular space] + (S)-Lactate [extracellular space] <=> H+ [cytosol] + (S)-Lactate [cytosol]
   Genes: SLC16A7 or SLC16A8 or SLC16A1 or SLC16A3 or BSG
   Evidence: PMID 10493836, 10510291, 11101640, 11827462, 12739169, 7835905, 8476015, 9425115, 9508842, 9649795, 9786900, 9824713

372. HMR 9622
   Urate [extracellular space] + (S)-Lactate [cytosol] => Urate [cytosol] + (S)-Lactate [extracellular space]
   Genes: SLC22A12

373. Urate Export from Cytosol
   Urate [cytosol] => Urate [extracellular space]

374. ATP-Binding Cassette (ABC) Tcdb:3.A.1.208.7, EC 2.3.1.86
   H2O [cytosol] + ATP [cytosol] + Urate [cytosol] => H+ [cytosol] + ADP [cytosol] + Orthophosphate [cytosol] + Urate [extracellular space]
   Genes: ABCC4
   Evidence: PMID 16586096

375. Propionate Transport by Smct1
   Sodium [extracellular space] + Propionate [extracellular space] <=> Sodium [cytosol] + Propionate [cytosol]
   Genes: SLC5A8

376. Pyruvate Transport by Smct1
   Sodium [extracellular space] + Pyruvate [extracellular space] <=> Pyruvate [cytosol] + Sodium [cytosol]
   Genes: SLC5A8

377. Transport of Pyruvate Reversible via Proton Symport
   H+ [extracellular space] + Pyruvate [extracellular space] <=> H+ [cytosol] + Pyruvate [cytosol]
   Genes: SLC16A3 or SLC16A7 or SLC16A1
   Evidence: PMID 10510291, 11101640, 12739169, 7835905, 8476015, 9425115, 9508842, 9649795, 9786900, 9824713

378. HMR_8670
   2 Chloride [extracellular space] + Formate [cytosol] => 2 Chloride [cytosol] + Formate [extracellular space]
   Genes: SLC26A6

379. Transport of L-Cysteate, Taurine Transport System
   2 Sodium [extracellular space] + Chloride [extracellular space] + L-Cysteic Acid [extracellular space] <=> L-Cysteic Acid [cytosol] + 2 Sodium [cytosol] + Chloride [cytosol]
   Evidence: PMID 4716833

380. 2-Methylbutyrylglycine Transport, Extracellular
   3 Sodium [cytosol] + Chloride [cytosol] + 2-Methylbutyrylglycine [cytosol] <=> 3 Sodium [extracellular space] + Chloride [extracellular space] + 2-Methylbutyrylglycine [extracellular space]
   Genes: SLC6A5
   Evidence: PMID 16899062, 2345678, 15817498, 12719981
   Note: N-arachidonyl-glycine is one of a series of N-arachidonyl-amino acids that are derived from arachidonic acid. N-arachidonyl-glycine is produced in a wide range of tissues with greatest abundance in the spinal cord. Here we report that N-arachidonyl-glycine is a reversible and non-competitive inhibitor of glycine transport by GLYT2a, but has little effect on glycine transport by GLYT1b or gamma-amino butyric acid transport by GAT1. It has previously been reported that the activity of GLYT2a is down-regulated by protein kinase C and therefore we investigated whether the actions of N-arachidonyl-

381. Chloride Transport via Oxalate Antiport (2:1)
   2 Chloride [extracellular space] + Oxalate [cytosol] => 2 Chloride [cytosol] + Oxalate [extracellular space]
   Genes: SLC26A6 or SLC26A6 or SLC26A6
   Evidence: PMID 12759755

382. 3-Methyl-Crotonyl-Glycine Transport, Extracellular
   3 Sodium [cytosol] + Chloride [cytosol] + 3-Methylcrotonoylglycine [cytosol] <=> 3 Sodium [extracellular space] + Chloride [extracellular space] + 3-Methylcrotonoylglycine [extracellular space]
   Genes: SLC6A5
   Evidence: PMID 20649585, 12719981

383. Na+-Cl- Symport
   Sodium [extracellular space] + Chloride [extracellular space] => Sodium [cytosol] + Chloride [cytosol]
   Genes: SLC12A3
   Evidence: PMID 12739168, 8528245, 8670281, 8812482

384. Isovalerylglycine Transport, Extracellular
   3 Sodium [cytosol] + Chloride [cytosol] + Isovalerylglycine [cytosol] <=> 3 Sodium [extracellular space] + Chloride [extracellular space] + Isovalerylglycine [extracellular space]
   Genes: SLC6A5
   Evidence: PMID 20649585, 12719981

385. Neurotransmitter:Sodium Symporter (Nss) Tcdb:2.A.22.3.3
   Sodium [extracellular space] + Chloride [extracellular space] + Taurine [extracellular space] => Sodium [cytosol] + Chloride [cytosol] + Taurine [cytosol]
   Genes: SLC6A6
   Evidence: PMID 12719981

386. Taurine Transport (Sodium Symport) (2:1)
   2 Sodium [extracellular space] + Taurine [extracellular space] <=> 2 Sodium [cytosol] + Taurine [cytosol]
   Genes: SLC6A6
   Evidence: PMID 12719981

387. Secretion of Taurine
   Taurine [cytosol] => Taurine [extracellular space]
   Evidence: PMID 14992263
   Note: taurine is an osmolyte that aids in osmoregulation. Reactive oxygen species (ROS) and eicosanoids activate tyrosine-kinase cascade, resulting in activation of volume sensitive taurine channel. Further ROS causes membrane permeabilization that results in taruine loss.

388. Transport of Taurine by Beta Transport System
   2 Sodium [extracellular space] + Chloride [extracellular space] + Taurine [extracellular space] => 2 Sodium [cytosol] + Chloride [cytosol] + Taurine [cytosol]
   Genes: SLC6A6
   Evidence: PMID 19074966, 2206910, 1324004, 16956961, 15166008, 18195088
   Note: beta transporter system requires chloride ions for optimal uptake of amino acids into the cells. Expressed on both apical and basolateral membranes of renal cells. Transports taurine and beta alanine. (PMID: 18195088)

389. Transport of Taurine by Pat1
   H+ [extracellular space] + Taurine [extracellular space] => H+ [cytosol] + Taurine [cytosol]
   Genes: SLC36A1
   Evidence: PMID 19074966, 18195088, 18400692, 15345686, 17123464
   Note: PAT2 is strongly expressed in heart and lung and more weakly in kidney and muscle (PMID:18400692). PAT2 doest not strongly discriminate between L and D isomers (PMID: 18400692). PAT1 proton-amino acid co-transporter with 1:1 stoichiometry, does not discriminate between L and D isomers, located on the apical membrane of kidney and intestine (PMID: 18400692, PMID: 18195088).

390. Transport of L-Oh-Proline by the Apical Imino Amino Acid Transporters in Kidney And Intestine
   2 Sodium [extracellular space] + Chloride [extracellular space] + Trans-4-Hydroxy-L-Proline [extracellular space] => 2 Sodium [cytosol] + Chloride [cytosol] + Trans-4-Hydroxy-L-Proline [cytosol]
   Genes: SLC6A20 and CLTRN
   Evidence: PMID 19657969, 15632147, 18195088, 18400692, 19184091, 16052352
   Note: IMINO transporter is suggested to be a candidate for iminoglycinuria (PMID: 16052352). Associted with collectrin in kidney.

391. Transport of Hydroxy-Proline
   Sodium [extracellular space] + L-Alanine [extracellular space] + Trans-4-Hydroxy-L-Proline [cytosol] => Sodium [cytosol] + L-Alanine [cytosol] + Trans-4-Hydroxy-L-Proline [extracellular space]
   Genes: SLC1A4
   Evidence: PMID 14502423, 17475673
   Note: ASCT1 helps in absorption of hydroxy-proline by aiding in its exit from the enterocytes into the blood stream. The ASCT1 transport system operates as an obligatory amino acid exchanger, Na+ depedant manner. Alaine is the preeferred susbstrate.

392. Transport of Trans-4-Hydroxy-L-Proline
   Trans-4-Hydroxy-L-Proline [extracellular space] <=> Trans-4-Hydroxy-L-Proline [mitochondrion]

393. L-Alanine/Glutamine Reversible Antiport
   L-Alanine [extracellular space] + L-Glutamine [cytosol] <=> L-Alanine [cytosol] + L-Glutamine [extracellular space]
   Genes: SLC3A2 and SLC7A10
   Evidence: PMID 10734121, 10863037, 14770310

394. L-Alanine/Glycine Reversible Antiport
   L-Alanine [extracellular space] + Glycine [cytosol] <=> L-Alanine [cytosol] + Glycine [extracellular space]
   Genes: SLC7A10 and SLC3A2
   Evidence: PMID 10734121, 10863037, 14770310

395. Alanine Transport (Na, H Coupled)
   H+ [cytosol] + 2 Sodium [extracellular space] + L-Alanine [extracellular space] <=> H+ [extracellular space] + 2 Sodium [cytosol] + L-Alanine [cytosol]
   Genes: SLC38A5 or SLC38A3
   Evidence: PMID 10823827, 12845534
   Note: SAB based om PMID 10823827

396. L-Alanine/L-Asparagine Na-Dependent Exchange (Asn-L In)
   Sodium [extracellular space] + L-Alanine [cytosol] + L-Asparagine [extracellular space] => Sodium [cytosol] + L-Alanine [extracellular space] + L-Asparagine [cytosol]
   Genes: SLC1A5
   Evidence: PMID 14530974
   Note: SAB  see Kanai and Hediger 2004 (2003), PMID 14530974

397. L-Alanine/L-Asparagine Na-Dependent Exchange (Ala-L In)
   Sodium [extracellular space] + L-Alanine [extracellular space] + L-Asparagine [cytosol] => Sodium [cytosol] + L-Alanine [cytosol] + L-Asparagine [extracellular space]
   Genes: SLC1A5
   Evidence: PMID 14530974
   Note: SAB  see Kanai and Hediger 2004 (2003), PMID 14530974

398. L-Alanine/L-Cysteine Na-Dependent Exchange (Cys-L In)
   Sodium [extracellular space] + L-Alanine [cytosol] + L-Cysteine [extracellular space] => Sodium [cytosol] + L-Alanine [extracellular space] + L-Cysteine [cytosol]
   Genes: SLC1A4 or SLC1A5
   Evidence: PMID 14530974
   Note: SAB  see Kanai and Hediger 2004 (2003), PMID 14530974

399. L-Alanine/L-Cysteine Na-Dependent Exchange (Ala-L In)
   Sodium [extracellular space] + L-Alanine [extracellular space] + L-Cysteine [cytosol] => Sodium [cytosol] + L-Alanine [cytosol] + L-Cysteine [extracellular space]
   Genes: SLC1A4 or SLC1A5
   Evidence: PMID 14530974
   Note: SAB  see Kanai and Hediger 2004 (2003), PMID 14530974

400. L-Alanine/L-Glutamine Na-Dependent Exchange (Gln-L In)
   Sodium [extracellular space] + L-Alanine [cytosol] + L-Glutamine [extracellular space] => Sodium [cytosol] + L-Alanine [extracellular space] + L-Glutamine [cytosol]
   Genes: SLC1A5
   Evidence: PMID 14530974
   Note: SAB  see Kanai and Hediger 2004 (2003), PMID 14530974

401. L-Alanine/L-Glutamine Na-Dependent Exchange (Ala-L In)
   Sodium [extracellular space] + L-Alanine [extracellular space] + L-Glutamine [cytosol] => Sodium [cytosol] + L-Alanine [cytosol] + L-Glutamine [extracellular space]
   Genes: SLC1A5
   Evidence: PMID 14530974
   Note: SAB  see Kanai and Hediger 2004 (2003), PMID 14530974

402. L-Alanine/L-Serine Na-Dependent Exchange (Ser-L In)
   Sodium [extracellular space] + L-Alanine [cytosol] + L-Serine [extracellular space] => Sodium [cytosol] + L-Alanine [extracellular space] + L-Serine [cytosol]
   Genes: SLC1A4 or SLC1A5
   Evidence: PMID 14530974
   Note: SAB  see Kanai and Hediger 2004 (2003), PMID 14530974

403. L-Alanine/L-Serine Na-Dependent Exchange (Ala-L In)
   Sodium [extracellular space] + L-Alanine [extracellular space] + L-Serine [cytosol] => Sodium [cytosol] + L-Alanine [cytosol] + L-Serine [extracellular space]
   Genes: SLC1A4 or SLC1A5
   Evidence: PMID 14530974
   Note: SAB  see Kanai and Hediger 2004 (2003), PMID 14530974

404. L-Alanine/L-Threonine Na-Dependent Exchange (Thr-L In)
   Sodium [extracellular space] + L-Alanine [cytosol] + L-Threonine [extracellular space] => Sodium [cytosol] + L-Alanine [extracellular space] + L-Threonine [cytosol]
   Genes: SLC1A4 or SLC1A5
   Evidence: PMID 14530974
   Note: SAB  see Kanai and Hediger 2004 (2003), PMID 14530974

405. Alanine-Sodium Symporter
   Sodium [extracellular space] + L-Alanine [extracellular space] => Sodium [cytosol] + L-Alanine [cytosol]
   Genes: SLC38A2 or SLC7A2 or SLC6A14 or SLC7A1 or SLC38A1 or SLC38A4 or SLC7A3 or (SLC6A19 and CLTRN) or (SLC6A19 and ACE2)
   Evidence: PMID 10747860, 10891391, 10930503, 11325958, 11342143, 11414754, 11591158, 11891586, 12049641, 1348489, 14770310, 7534987, 8954799
   Note: tv Mendz pg. 201 Reversibility is unclear.

406. Amino Acid-Polyamine-Organocation (Apc) Tcdb:2.A.3.8.1
   L-Alanine [extracellular space] + L-Serine [cytosol] <=> L-Alanine [cytosol] + L-Serine [extracellular space]
   Genes: SLC7A5
   Evidence: PMID 14770309, 14770310

407. Amino Acid-Polyamine-Organocation (Apc) Tcdb:2.A.3.8.1
   L-Alanine [extracellular space] + L-Methionine [cytosol] <=> L-Alanine [cytosol] + L-Methionine [extracellular space]
   Genes: SLC7A5
   Evidence: PMID 14770309, 14770310

408. Amino Acid-Polyamine-Organocation (Apc) Tcdb:2.A.3.8.1
   L-Alanine [extracellular space] + L-Tryptophan [cytosol] <=> L-Alanine [cytosol] + L-Tryptophan [extracellular space]
   Genes: SLC7A5
   Evidence: PMID 14770309, 14770310

409. Amino Acid-Polyamine-Organocation (Apc) Tcdb:2.A.3.8.1
   L-Alanine [extracellular space] + L-Phenylalanine [cytosol] <=> L-Alanine [cytosol] + L-Phenylalanine [extracellular space]
   Genes: SLC7A5
   Evidence: PMID 14770309, 14770310

410. Amino Acid-Polyamine-Organocation (Apc) Tcdb:2.A.3.8.1
   L-Alanine [extracellular space] + L-Tyrosine [cytosol] <=> L-Alanine [cytosol] + L-Tyrosine [extracellular space]
   Genes: SLC7A5
   Evidence: PMID 14770309, 14770310

411. Amino Acid-Polyamine-Organocation (Apc) Tcdb:2.A.3.8.1
   L-Alanine [extracellular space] + L-Cysteine [cytosol] <=> L-Alanine [cytosol] + L-Cysteine [extracellular space]
   Genes: SLC7A5
   Evidence: PMID 14770309, 14770310

412. Amino Acid-Polyamine-Organocation (Apc) Tcdb:2.A.3.8.1
   L-Alanine [extracellular space] + L-Leucine [cytosol] <=> L-Alanine [cytosol] + L-Leucine [extracellular space]
   Genes: SLC7A5
   Evidence: PMID 14770309, 14770310

413. Amino Acid-Polyamine-Organocation (Apc) Tcdb:2.A.3.8.1
   L-Alanine [extracellular space] + L-Proline [cytosol] <=> L-Alanine [cytosol] + L-Proline [extracellular space]
   Genes: SLC7A5
   Evidence: PMID 14770309, 14770310

414. Amino Acid-Polyamine-Organocation (Apc) Tcdb:2.A.3.8.1
   L-Alanine [extracellular space] + L-Asparagine [cytosol] <=> L-Alanine [cytosol] + L-Asparagine [extracellular space]
   Genes: SLC7A5
   Evidence: PMID 14770309, 14770310

415. Amino Acid-Polyamine-Organocation (Apc) Tcdb:2.A.3.8.1
   L-Alanine [extracellular space] + L-Valine [cytosol] <=> L-Alanine [cytosol] + L-Valine [extracellular space]
   Genes: SLC7A5
   Evidence: PMID 14770309, 14770310

416. Amino Acid-Polyamine-Organocation (Apc) Tcdb:2.A.3.8.1
   L-Alanine [extracellular space] + L-Threonine [cytosol] <=> L-Alanine [cytosol] + L-Threonine [extracellular space]
   Genes: SLC7A5
   Evidence: PMID 14770309, 14770310